Relations of Homo sapiens SLC1A1 in HumanCyc, through Pathway Commons
These relations were computed from reaction records, so a cited paper may support only one of the underlying steps.

SLC1A1 catalyses a step that follows the step catalysed by ATP1A1 [PMID 2430951, 2477373, 2559024, 2838329, 7521911, 7791878 and 22 more]; ATP1A2 [PMID 2430951, 2477373, 2559024, 2838329, 7521911, 7791878 and 22 more]; ATP1A3 [PMID 2430951, 2477373, 2559024, 2838329, 7521911, 7791878 and 22 more]; ATP1A4 [PMID 2430951, 2477373, 2559024, 2838329, 7521911, 7791878 and 22 more]; ATP1B1 [PMID 2430951, 2477373, 2559024, 2838329, 7521911, 7791878 and 22 more]; ATP1B2 [PMID 2430951, 2477373, 2559024, 2838329, 7521911, 7791878 and 22 more]; ATP1B3 [PMID 2430951, 2477373, 2559024, 2838329, 7521911, 7791878 and 22 more]; FXYD2 [PMID 2430951, 2477373, 2559024, 2838329, 7521911, 7791878 and 18 more]; NKAIN1 [PMID 7914198]; NKAIN2 [PMID 7914198]; NKAIN3 [PMID 7914198]; NKAIN4 [PMID 7914198]; SLC24A2 [PMID 7914198, 9478004, 10484410, 10662833, 11294880, 12379639 and 2 more]; SLC24A3 [PMID 7914198, 9478004, 10484410, 10662833, 11294880, 12379639 and 2 more]; SLC24A4 [PMID 7914198]; SLC24A5 [PMID 7521911, 7791878, 7859077, 7914198, 9108121, 11242046 and 6 more]; SLC3A2 [PMID 7358676, 7914198, 11242046, 11417227, 14530974, 14770310 and 3 more]; SLC7A11 [PMID 7358676, 7914198, 11242046, 11417227, 14530974, 14770310 and 3 more]; SLC8A1 [PMID 7914198]; SLC8A2 [PMID 2484986, 7914198, 12406570, 14530974].
SLC1A1 catalyses a step that precedes the step catalysed by ABAT [PMID 7914198]; ADSS1 [PMID 15786719]; ADSS2 [PMID 1592113, 2004783, 14530974]; ASNS [PMID 2564390, 2886907, 14530974]; ASPDH; ASS1 [PMID 518841, 6766737]; ATP1A1 [PMID 2430951, 2477373, 2559024, 2838329, 7521911, 7791878 and 19 more]; ATP1A2 [PMID 2430951, 2477373, 2559024, 2838329, 7521911, 7791878 and 19 more]; ATP1A3 [PMID 2430951, 2477373, 2559024, 2838329, 7521911, 7791878 and 19 more]; ATP1A4 [PMID 2430951, 2477373, 2559024, 2838329, 7521911, 7791878 and 19 more]; ATP1B1 [PMID 2430951, 2477373, 2559024, 2838329, 7521911, 7791878 and 19 more]; ATP1B2 [PMID 2430951, 2477373, 2559024, 2838329, 7521911, 7791878 and 19 more]; ATP1B3 [PMID 2430951, 2477373, 2559024, 2838329, 7521911, 7791878 and 19 more]; CAD [PMID 19472, 2565865, 8619816, 14530974]; DARS1 [PMID 8188258, 11242046, 16116111, 24578174]; DARS2; EARS2 [PMID 7914198]; EPRS1 [PMID 7914198, 8188258, 11242046, 16116111, 24578174]; FPGS [PMID 1409616, 7914198, 8662720, 10777604, 11242046, 14530974 and 2 more]; FXYD2 [PMID 2430951, 2477373, 2559024, 2838329, 7521911, 7791878 and 15 more]; GAD1 [PMID 1924293, 7914198, 8088791, 10673368, 11242046, 14530974 and 5 more]; GAD2 [PMID 1924293, 7914198, 8088791, 10673368, 11242046, 14530974 and 5 more]; GCLC [PMID 7826375, 7914198, 9675072, 10515893, 10733484, 11242046 and 5 more]; GCLM [PMID 7826375, 7914198, 9675072, 10515893, 10733484, 11242046 and 5 more]; GLUL [PMID 7914198, 8551033, 9359847, 11242046, 14530974, 16116111 and 4 more].
SLC1A1 catalyses a step that precedes the step catalysed by GOT1 [PMID 2225456, 3346220, 6930651, 7113743, 7460273, 7914198 and 3 more]; GOT1L1 [PMID 7914198]; GPT [PMID 1931970, 7914198, 9119391, 11242046, 11863375, 14530974 and 2 more]; GPT2 [PMID 7914198, 11863375, 14530974]; NAGS [PMID 7126172, 7914198]; NKAIN1 [PMID 7914198]; NKAIN2 [PMID 7914198]; NKAIN3 [PMID 7914198]; NKAIN4 [PMID 7914198]; PAICS [PMID 2253271, 14530974]; PSAT1 [PMID 7914198, 11242046, 12633500, 14530974, 16116111, 24578174]; RIMKLA [PMID 7914198, 11242046, 16116111, 20657015, 21454531, 21644997 and 1 more]; SLC17A6 [PMID 7914198, 8632143, 11242046, 11432869, 11698620, 12151341 and 5 more]; SLC17A7 [PMID 7914198, 8632143, 11001057, 11242046, 11432869, 11698620 and 7 more]; SLC17A8 [PMID 7914198, 8632143, 11242046, 11432869, 11698620, 12151341 and 6 more]; SLC24A2 [PMID 7914198, 9478004, 10484410, 10662833, 11294880, 12379639 and 2 more]; SLC24A3 [PMID 7914198, 9478004, 10484410, 10662833, 11294880, 12379639 and 2 more]; SLC24A4 [PMID 7914198]; SLC24A5 [PMID 7521911, 7791878, 7859077, 7914198, 9108121, 11242046 and 5 more]; SLC3A2 [PMID 7358676, 7914198, 11242046, 11417227, 14530974, 14770310 and 3 more]; SLC7A11 [PMID 7358676, 7914198, 11242046, 11417227, 14530974, 14770310 and 3 more]; SLC8A1 [PMID 7914198]; SLC8A2 [PMID 2484986, 7914198, 12406570, 14530974].
SLC1A1 controls transport of the chemical L-aspartate(1-) [PMID 7521911, 7791878, 7859077, 9108121, 14530974, 16116111]; L-glutamate(1-) [PMID 7521911, 7791878, 7859077, 7914198, 9108121, 11242046 and 3 more]; sodium(1+) [PMID 7521911, 7791878, 7859077, 7914198, 9108121, 11242046 and 2 more].